transgelin
KEGG ortholog K20526
Symbol: TAGLN

[Functional classification]
* KEGG Orthology (KO) > Brite Hierarchies > Protein families: genetic information processing > Membrane trafficking
* KEGG Orthology (KO) > Brite Hierarchies > Protein families: signaling and cellular processes > Cytoskeleton proteins
* Membrane trafficking > Others > Actin-binding proteins > Others
* Cytoskeleton proteins > Eukaryotic cytoskeleton proteins > Actin filaments / Microfilaments > Actin-binding proteins > Others

[Genes in model organisms]
* Homo sapiens (human): TAGLN3, TAGLN, TAGLN2
* Mus musculus (house mouse): Tagln, Tagln2, Tagln3
* Drosophila melanogaster (fruit fly): Chd64, Mp20, CG5023
* Caenorhabditis elegans (nematode): cpn-2, cpn-3, cpn-1, cpn-4
* Saccharomyces cerevisiae (budding yeast): SCP1
* Rattus norvegicus (rat): Tagln, Tagln2, Tagln3
* Danio rerio (zebrafish): tagln2, tagln3a, tagln, tagln3b
* Schizosaccharomyces pombe (fission yeast): stg1

[References]
* Thweatt R et al. A novel gene encoding a smooth muscle protein is overexpressed in senescent human fibroblasts. Biochem Biophys Res Commun 187:1-7 (1992) PMID:1520290
